oryzalide A biosynthesis

Organisms with evidence: Oryza sativa, Oryza sativa, Oryza sativa
Source: PlantCyc 17.0

Reaction steps:
1. (-)-ent-copalyl pyrophosphate => pyrophosphate + ent-isokaurene (EC 4.2.3.103; RXN-12593)
   enzyme: ent-isokaurene synthase [Oryza sativa], encoded by KSL6; evidence: PMID 17141283. Note: Using a functional genomics approach with the Arabidopsis thaliana kaurene synthase as probe putative diterpene synthases have been discovered in silico. The data have been applied to the rice genome which lead to the identification of a cDNA encoding for a ent-isokaurene synthase (KSL6). The ent-isokaurene synthase was able to catalyze the conversion of (-)-ent-copalyl diphosphate to ent-isokaurene [PMID 17141283, 16861806]. The transcription of KSL6 is not inducible by UV or fungal elicitors and contains the divalent metal binding motif characteristic for diterpene synthase class I proteins. The KSL6 was very similar to the other ent-isokaurene synthase KSL5 identified in Oryza sativa with 93% identity at the nucleotide level.
   enzyme: ent-isokaurene synthase [Oryza sativa], encoded by KSL5i; evidence: PMID 17141283, 16861806, 17456599. Note: Using a functional genomics approach with the Arabidopsis thaliana kaurene synthase as probe putative diterpene synthases have been discovered in silico. The data have been applied to the rice genome which lead to the identification of a cDNA encoding for a ent-isokaurene synthase (KSL5). The ent-isokaurene synthase was able to catalyze the conversion of (-)-ent-copalyl diphosphate to ent-isokaurene. The enzyme which was isolated from the cultivar indica differed from the one in the cultivar japonica, i.e. ent-pimara-8(14),15-diene synthase which yielded ent-pimara-8(14),15-diene with the same substrate, i.e. (-)-ent-copalyl diphosphate. It could be demonstrated that this different catalytic behavior was due to one simple switch of an amino acid residue in the active site from L-isoleucine to L-threonine. The transcription of KSL5 is not inducible by UV or fungal elicitors and contains the divalent metal binding motif characteristic for diterpene synthase class I proteins.
2. ent-isokaurene + dioxygen + NADPH + H+ => ent-isokauren-2α-ol + H2O + NADP+ (EC 1.14.13; RXN-18940)
   no enzyme is linked to this step in the database
3. ent-isokauren-2α-ol => oryzalide A (RXN-15428)
   no enzyme is linked to this step in the database

Genes (2): KSL6, KSL5i

Identifier: PWY-7481
Pathway class: Diterpenoid Biosynthesis; Terpenoid Phytoalexin Biosynthesis
Linked pathways: (-)-ent-copalyl pyrophosphate -> diterpene phytoalexins precursors biosynthesis
Expected taxonomic range: Poaceae; Magnoliopsida
References: PMID 14527276, 15184015, 19662496, 18216259, 20890488, 17634747, 17480080, 17141283, 16861806, 17456599, 21985968, 20921179

Summary:
Oryzalide such as oryzalide A (this pathway) and oryzalide B are diterpenoid phytoalexins found in rice where they are formed in response to phytopathogenic attacks [PMID 14527276]. Oryzalide A, oryzalide B and other oryzlide-related compounds such as oryzadione [PMID 15184015] and acidic derivatives of oryzalide accumulate especially in lesion areas after infestation indicating the involvement of oryzalide and derivatives in the defense system of Oryza sativa. The elucidation of the biosynthesis of the various phytoalexins in rice has become the focus of research for two reasons: 1) Rice belongs to the most important food plants in the world and provides the staple food for half of the world's population and 2) the emerging theme of biogenetic clusters in plants [PMID 20921179] which are usually only a common feature in microbes [PMID 18216259] but appear to exist on two chromosomes (2 and 4) in rice [PMID 19662496]. The oryzalide biosynthesis starts like all the other subclasses of rice diterpenoid phytoalexins (see momilactone A biosynthesis, oryzalexin D and E biosynthesis, oryzalexin A, B, and C biosynthesis and phytocassanes biosynthesis, shared reactions) with the bicyclization of geranylgeranyl diphosphate (see diterpene phytoalexins precursors biosynthesis) [PMID 17634747]. Oryzalide derive from (-)-ent-copalyl diphosphate but only a few steps of the pathway have been described so far. Most of the enzymes characterized in rice and involved in the biosynthesis of the various diterpenoid phytoalexins have been codon optimized, N-terminally modified for bacterial expression using and introduced to an modular metabolic engineered system in E. coli [PMID 17480080] and the enzymes involved in oryzalide A biosynthesis are no exception. Labdane-related diterpene synthases exhibit a high degree of stereospecificity [PMID 20890488]. The enzymes catalyzing the committed step in oryzalide biosynthesis, i.e. ent-isokaurene synthase forming ent-isokaurene from (-)-ent-copalyl diphosphate [PMID 17141283, 16861806] are very stereospecific. However, it has been shown that a singular switch of an amino acid residue in the active site of the enzyme will fundamentally change the product outcome from the same substrate. Whereas the enzyme of the indica group of Oryza sativa will produce ent-isokaurene the same enzyme from the japonica group of rice will not and produces ent-pimara-8(14),15-diene instead [PMID 17456599]. The next and last known reaction in the biosynthetic route is catalyzed by ent-isokaurene-C2-hydroxylase which very specifically hydroxylates ent-isokaurene at C-2α forming the respective ent-2α-hydroxyisokaurene which is an presumed intermediate in oryzalide A biosynthesis [PMID 21985968, 17634747].
